Relations of Homo sapiens MIR449C in Comparative Toxicogenomics Database, through Pathway Commons

MIR449C is affected by (-)-citrinin [PMID 30428381]; ochratoxin A [PMID 30428381].